MNXR203671: reaction in the MetaNetX namespace

Reaction: adenosine 3',5'-bisphosphate + an N(4)-{alpha-Neu5Ac-(2->6)-beta-D-Gal-(1->4)-beta-D-GlcNAc-(1->2)-alpha-D-Man-(1->3)-[6-O-sulfo-beta-D-GlcNAc-(1->3)-beta-D-Gal-(1->4)-beta-D-GlcNAc-(1->3)-beta-D-Gal-(1->4)-beta-D-GlcNAc-(1->2)-alpha-D-Man-(1->6)]-beta-D-Man-(1->4)-beta-D-GlcNAc-(1->4)-beta-D-GlcNAc}-L-asparaginyl-[protein] = 3'-phosphoadenylyl sulfate + an N(4)-{alpha-Neu5Ac-(2->6)-beta-D-Gal-(1->4)-beta-D-GlcNAc-(1->2)-alpha-D-Man-(1->3)-[beta-D-GlcNAc-(1->3)-beta-D-Gal-(1->4)-beta-D-GlcNAc-(1->3)-beta-D-Gal-(1->4)-beta-D-GlcNAc-(1->2)-alpha-D-Man-(1->6)]-beta-D-Man-(1->4)-beta-D-GlcNAc-(1->4)-beta-D-GlcNAc}-L-asparaginyl-[protein]
Not balanced or not checked.
Compounds:
- adenosine 3',5'-bisphosphate (MNXM1103458; chebi:58343), C10H11N5O10P2, charge -4, SMILES NC1=NC=NC2=C1N=CN2[C@@H]1O[C@H](COP(=O)([O-])[O-])[C@@H](OP(=O)([O-])[O-])[C@H]1O
- an N(4)-{alpha-Neu5Ac-(2->6)-beta-D-Gal-(1->4)-beta-D-GlcNAc-(1->2)-alpha-D-Man-(1->3)-[6-O-sulfo-beta-D-GlcNAc-(1->3)-beta-D-Gal-(1->4)-beta-D-GlcNAc-(1->3)-beta-D-Gal-(1->4)-beta-D-GlcNAc-(1->2)-alpha-D-Man-(1->6)]-beta-D-Man-(1->4)-beta-D-GlcNAc-(1->4)-beta-D-GlcNAc}-L-asparaginyl-[protein] (MNXM1563524; rheaG:20037)
- 3'-phosphoadenylyl sulfate (MNXM1104555; chebi:58339), C10H11N5O13P2S, charge -4, SMILES NC1=NC=NC2=C1N=CN2[C@@H]1O[C@H](COP(=O)([O-])OS(=O)(=O)[O-])[C@@H](OP(=O)([O-])[O-])[C@H]1O
- an N(4)-{alpha-Neu5Ac-(2->6)-beta-D-Gal-(1->4)-beta-D-GlcNAc-(1->2)-alpha-D-Man-(1->3)-[beta-D-GlcNAc-(1->3)-beta-D-Gal-(1->4)-beta-D-GlcNAc-(1->3)-beta-D-Gal-(1->4)-beta-D-GlcNAc-(1->2)-alpha-D-Man-(1->6)]-beta-D-Man-(1->4)-beta-D-GlcNAc-(1->4)-beta-D-GlcNAc}-L-asparaginyl-[protein] (MNXM1563519; rheaG:20032)

The same reaction in each source database:
- Rhea 82975: an N(4)-{alpha-Neu5Ac-(2->6)-beta-D-Gal-(1->4)-beta-D-GlcNAc-(1->2)-alpha-D-Man-(1->3)-[beta-D-GlcNAc-(1->3)-beta-D-Gal-(1->4)-beta-D-GlcNAc-(1->3)-beta-D-Gal-(1->4)-beta-D-GlcNAc-(1->2)-alpha-D-Man-(1->6)]-beta-D-Man-(1->4)-beta-D-GlcNAc-(1->4)-beta-D-GlcNAc}-L-asparaginyl-[protein] + 3'-phosphoadenylyl sulfate = an N(4)-{alpha-Neu5Ac-(2->6)-beta-D-Gal-(1->4)-beta-D-GlcNAc-(1->2)-alpha-D-Man-(1->3)-[6-O-sulfo-beta-D-GlcNAc-(1->3)-beta-D-Gal-(1->4)-beta-D-GlcNAc-(1->3)-beta-D-Gal-(1->4)-beta-D-GlcNAc-(1->2)-alpha-D-Man-(1->6)]-beta-D-Man-(1->4)-beta-D-GlcNAc-(1->4)-beta-D-GlcNAc}-L-asparaginyl-[protein] + adenosine 3',5'-bisphosphate + H(+)
